# Ceramide phosphoinositol (t20:0)

SwissLipids class SLM:000509166.
Synonyms: a N-acyl-4R-hydroxyeicosasphinganine-1-phosphoinositol | inositol C20 phosphophytoceramide(1-) | Ins-1-P-Cer(t20:0)(1-) | IPC(t20:0)(1-) | N-acylicosaphytosphingosine-1-phosphoinositol(1-)
Parent class: Ceramide phosphoinositol
Formula: C27H52NO12PR
SMILES: C(CCCCC[C@H]([C@H]([C@H](COP(=O)(O[C@H]1[C@@H]([C@H]([C@@H]([C@H]([C@H]1O)O)O)O)O)[O-])NC(=O)*)O)O)CCCCCCCCCC
ChEBI: CHEBI:138891
Lipid structures in the class: 21